MIR224 (microRNA 224)
Signalling relations curated in SPIKE. Organism: Homo sapiens.

Downstream: MIR224 inhibits (-) AP2M1. Luciferase activity assay [Mouillet 2010, PMID 20065103]
Downstream: MIR224 inhibits (-) KLK10. Luciferase activity assay [White 2010, PMID 20354523]
Downstream: MIR224 inhibits (-) KLK1. ELISA [White 2010, PMID 20180642]
Downstream: MIR224 inhibits (-) API5 [Wang 2008, PMID 18319255]